Phosphorylation of DEPTOR in response to nutrients leads to its ubiquitination and degradation by the SCF(BTRC) complex (Human).
Organism: Homo sapiens
Type: Gene Ontology causal activity model

Activities:
1. ubiquitin ligase complex scaffold activity, enabled by CUL1 [PMID 22017875, PMID 22017876]
   input: RBX1 [PMID 22017875, PMID 22017876]; BTRC [PMID 22017875, PMID 22017876]
   part of: SCF-dependent proteasomal ubiquitin-dependent protein catabolic process [PMID 22017875, PMID 22017876]
   directly positively regulates (+) step 7 (BTRC ubiquitin-like ligase-substrate adaptor activity) [PMID 22017875, PMID 22017876]

2. protein serine/threonine kinase activity, enabled by MTOR [PMID 22017875]
   input: DEPTOR [PMID 22017875]
   occurs in: lysosomal membrane [PMID 30956113]
   part of: TORC1 signaling (part of cellular response to nutrient) [PMID 22017875]
   provides input for step 7 (BTRC ubiquitin-like ligase-substrate adaptor activity) [PMID 22017875]

3. protein serine/threonine kinase activity, enabled by MTOR [PMID 22017875, PMID 22017877]
   input: CSNK1A1 [PMID 22017877]
   occurs in: lysosomal membrane [PMID 30956113]
   part of: TORC1 signaling (part of cellular response to nutrient) [PMID 22017875, PMID 22017877]
   directly positively regulates (+) step 4 (CSNK1A1 protein serine/threonine kinase activity) [PMID 22017875, PMID 22017877]

4. protein serine/threonine kinase activity, enabled by CSNK1A1 [PMID 22017875, PMID 22017877]
   input: DEPTOR [PMID 22017875, PMID 22017877]
   part of: positive regulation of TORC1 signaling (part of cellular response to nutrient) [PMID 22017875, PMID 22017877]
   provides input for step 7 (BTRC ubiquitin-like ligase-substrate adaptor activity) [PMID 22017875, PMID 22017877]

5. protein serine/threonine kinase activity, enabled by MTOR [PMID 22017876]
   input: RPS6KB1 [PMID 22017876]
   occurs in: lysosomal membrane [PMID 30956113]
   part of: TORC1 signaling (part of cellular response to nutrient) [PMID 22017876]
   directly positively regulates (+) step 6 (RPS6KB1 protein serine/threonine kinase activity) [PMID 22017876]

6. protein serine/threonine kinase activity, enabled by RPS6KB1 [PMID 22017876]
   input: DEPTOR [PMID 22017876]
   part of: positive regulation of TORC1 signaling (part of cellular response to nutrient) [PMID 22017876]
   provides input for step 7 (BTRC ubiquitin-like ligase-substrate adaptor activity) [PMID 22017876]

7. ubiquitin-like ligase-substrate adaptor activity, enabled by BTRC [PMID 22017875, PMID 22017876]
   input: DEPTOR [PMID 22017875, PMID 22017876]
   part of: SCF-dependent proteasomal ubiquitin-dependent protein catabolic process [PMID 22017875, PMID 22017876]
   provides input for step 8 (RBX1 ubiquitin protein ligase activity) [PMID 22017875, PMID 22017876]

8. ubiquitin protein ligase activity, enabled by RBX1 [PMID 22017875, PMID 22017876]
   input: DEPTOR [PMID 22017875, PMID 22017876]
   part of: SCF-dependent proteasomal ubiquitin-dependent protein catabolic process [PMID 22017875, PMID 22017876]
   directly negatively regulates (-) step 9 (DEPTOR protein serine/threonine kinase inhibitor activity) [PMID 22017875, PMID 22017876]

9. protein serine/threonine kinase inhibitor activity, enabled by DEPTOR [PMID 22017875, PMID 22017876]
   input: MTOR [PMID 22017875]
   occurs in: lysosomal membrane [PMID 25936805]
   part of: positive regulation of autophagy (part of negative regulation of TORC1 signaling) [PMID 22017875, PMID 22017876]
   directly negatively regulates (-) step 10 (MTOR protein serine/threonine kinase activity) [PMID 22017875, PMID 22017876]

10. protein serine/threonine kinase activity, enabled by MTOR [PMID 12087098, PMID 29750193]
   input: ULK1 [PMID 32561715]
   occurs in: lysosomal membrane [PMID 30956113]
   part of: TORC1 signaling (part of negative regulation of autophagy (part of cellular response to nutrient levels)) [PMID 12087098]
   directly negatively regulates (-) step 11 (ULK1 protein serine/threonine kinase activity) [PMID 12087098, PMID 29750193]

11. protein serine/threonine kinase activity, enabled by ULK1 [PMID 25891078]
   input: ATG14 [PMID 27046250]; AMBRA1 [PMID 20921139]; BECN1 [PMID 23685627]
   occurs in: omegasome membrane [PMID 22885598]
   part of: autophagosome assembly [PMID 28890335]

Gene products: AMBRA1, ATG14, BECN1, BTRC, CSNK1A1, CUL1, DEPTOR, MTOR, RBX1, RPS6KB1, ULK1